YWHAE
Organism: Homo sapiens

Complexes listed under this subunit:
1. YWHAE x2 [PDB; PDB:7c8e]
2. FOXO3, YWHAE [PDB; PDB:7v9b]
3. YWHAE, PEAK1 [PDB; PDB:8dgm]
4. YWHAE, PRAG1 [PDB; PDB:8dgn]
5. YWHAE x4, PEAK3 x4 [PDB; PDB:8dgp]
6. YWHAE x2, GATAD1 x2 [PDB; PDB:8q1s]
7. MLF1, YWHAE [PDB; PDB:3ubw, PDB:3ual]
8. YWHAB, YWHAE, PEAK3 x4 [PDB; PDB:8dp5]
9. HSF1-YWHAE complex: YWHAE, HSF1 [CORUM, Compleat; PMID 15364926]
10. RAF1-MAP2K1-YWHAE complex: RAF1, YWHAE, MAP2K1 [CORUM, Compleat; PMID 17979178]
11. BRAF-MAP2K1-MAP2K2-YWHAE complex: BRAF, MAP2K2, YWHAE, MAP2K1 [CORUM, Compleat; PMID 17979178]
12. MAP2K1-BRAF-RAF1-YWHAE-KSR1 complex: RAF1, BRAF, YWHAE, MAP2K1, KSR1 [CORUM, Compleat; PMID 17979178]
13. emerin C25: ZRANB2, LSM8, SSB, YWHAB, EMD, HNRNPK, YWHAE, SNRPD1, G3BP1, CDC37, SAP130, BCCIP, LSM2 [Compleat; PMID 17620012]
14. emerin C52: LSM8, THRA, CKB, HNRNPL, YWHAQ, IQGAP1, EMD, HDGF, HNRNPK, YWHAE, SNRPD1, HNRNPU, C1QBP, ILF3, PDCD4, API5 [Compleat; PMID 17620012]
15. kinesin complex: KIF3C, KIF5C, KIF5B, PAFAH1B1, KIF11, YWHAE, KIF23, KLC1, KIF5A, KLC3, KIF2C, KIFC3, NDEL1, KLC2, KLC4, KIF17, KIF25 [Compleat; PMID 1607388, 1406973, 9480755, 7514426, 9434124, 9782088, 9925916, 8548803]